FZD8 (frizzled family receptor 8)
Signalling relations curated in SPIKE. Organism: Homo sapiens.

- Member of: Frizzled (family)
- Interacts with: LRP5 [PMID 11448771]; LRP6 [PMID 11448771]; RYK (IP) [PMID 15454084]